# Plazomicin (USAN)
KEGG drug D10151

Properties:
* Formula: C25H48N6O10
* Exact mass: 592.3432
* Mol weight: 592.68

Efficacy:
* Antibacterial, Protein biosynthesis inhibitor

Targets:
* 30S ribosomal subunit

Pathways of the targets:
* Ribosome (ko03010)

Interactions:
* Drug interaction

Class:
* Antibacterial
* DG01447  Aminoglycoside antibiotic

Classification:
* Anatomical Therapeutic Chemical (ATC) classification > J ANTIINFECTIVES FOR SYSTEMIC USE > J01 ANTIBACTERIALS FOR SYSTEMIC USE > J01G AMINOGLYCOSIDE ANTIBACTERIALS > J01GB Other aminoglycosides > J01GB14 Plazomicin
* Drug groups > Antibacterial > DG01447  Aminoglycoside antibiotic > DG01833  Plazomicin
* Antimicrobials > Antibacterials > Protein biosynthesis inhibitor > Aminoglycoside

Comment:
* ATC code: J01GB14
* Chemical structure group: DG01833
* Product (DG01833): D10655<US>

Cross-references:
* CAS: 1154757-24-0
* PubChem: 135626869
* PDB-CCD: EDS[PDBj]
* LigandBox: D10151
